Proposed estradiol-induced hypothalamic astrocyte steroidogenesis of neuroP that activates a membrane classical progesterone receptor (PGR)-Src tyrosine kinase (Src) signaling pathway in RP3V kisspeptin neurons to trigger the luteinizing (LH) surge
Hypothalamic Astrocyte Development and Physiology for Neuroprogesterone Induction of the Luteinizing Hormone Surge. Kevin Sinchak, et al. Front Endocrinol (Lausanne). 2020;11:420. PMC7333179, F1

Proposed estradiol-induced hypothalamic astrocyte steroidogenesis of neuroP that activates a membrane classical progesterone receptor (PGR)-Src tyrosine kinase (Src) signaling pathway in RP3V kisspeptin neurons to trigger the luteinizing (LH) surge. In hypothalamic astrocytes, proestrous levels of estradiol (E2) activate membrane estrogen receptor-α (mERα) that complex with and signal through metabotropic glutamate receptor-1a type (mGluR1a). mERα-mGluR1a signals through a PKC-IP3 pathway to increase intracellular calcium concentrations [(Ca2+)]. This releases Ca2+ from the smooth endoplasmic reticulum (sER). Within the mitochondrion, cholesterol (CHOL) is converted to pregnenolone (PREG) by P450 side chain cleavage (P450scc). PREG is then converted to neuroprogesterone (neuroP) by 3β-hydroxysteroid dehydrogenase (3β-HSD). The neuroP is secreted from the astrocytes to activate ERα-mediated, E2-induced PGR in RP3V kisspeptin neurons. Concurrently, E2 increases Kiss1 mRNA and kisspeptin expression via a mERα initiated mechanism [but see ()]. neuroP rapidly augments the E2-induced Kiss1 mRNA and kisspeptin expression, potentially through PGR-Src signaling. PGR complexes with and signals through Src to activate a MAPK pathway. Further, a membrane PGR can initiate signaling that increases intracellular Ca2+ from sER stores. PGR-Src signaling also mediates the release of kisspeptin from neurons that project to diagonal band of Broca (DBB) GnRH neurons. Kisspeptin then binds to its cognate receptor, Kiss1R stimulating GnRH release into the median eminence that triggers the LH surge from gonadotrophs in the anterior pituitary (AP). Steroid acute regulatory protein (StAR), translocator protein (TSPO). Modified from Micevych et al. ().

Possible Homo sapiens genes, matched automatically to the figure's text: KISS1, KISS1R, PGR, SRC, STAR, TSPO
